Organism: Pseudomonas aeruginosa PAO1
Location: Cytoplasmic

Protein: conserved hypothetical protein (PA4478); also called yhdE